Relations of Homo sapiens TEX22 in Comparative Toxicogenomics Database, through Pathway Commons

TEX22 is affected by Aflatoxin B2 alpha [PMID 30157460]; N(alpha)-methyl-L-tryptophan [PMID 31054353]; aflatoxin B1 [PMID 30157460]; bisphenol A [PMID 31601247]; cisplatin [PMID 27392435]; fulvestrant [PMID 31601247]; iron dichloride [PMID 35984750].